Reaction: Peptide-L-methionine (MNXM163551) + Thioredoxin disulfide (MNXM729077) + H2O (WATER) = Peptide-L-methionine (R)-S-oxide (MNXM731289) + Thioredoxin (MNXM741334)
Mass and charge balanced.
Compounds:
- Peptide-L-methionine (MNXM163551; keggC:C03023), C6H10N2O2S*2, charge 0, SMILES [*]NC(=O)[C@H](CCSC)NC([*])=O
- Thioredoxin disulfide (MNXM729077; keggC:C00343), C10H12N4O4S2*4, charge 0, SMILES [*]N[C@H]1CSSC[C@@H](C([*])=O)NC(=O)[C@H]([*])NC(=O)[C@H]([*])NC1=O
- H2O (WATER; mnx:WATER), H2O, charge 0, SMILES [H]O[H]
- Peptide-L-methionine (R)-S-oxide (MNXM731289; keggC:C15653), C6H10N2O3S*2, charge 0, SMILES [*]NC(=O)[C@H](CC[S@@](C)=O)NC([*])=O
- Thioredoxin (MNXM741334; keggC:C00342), C10H14N4O4S2*4, charge 0, SMILES [*]N[C@@H](CS)C(=O)N[C@@H]([*])C(=O)N[C@@H]([*])C(=O)N[C@@H](CS)C([*])=O

The same reaction in each source database:
- KEGG: Peptide-L-methionine + Thioredoxin disulfide + H2O <=> Peptide-L-methionine (R)-S-oxide + Thioredoxin

Names: peptide-methionine:thioredoxin-disulfide S-oxidoreductase; peptide-methionine (R)-S-oxide reductase
EC numbers: 1.8.4.12 (peptide-methionine (R)-S-oxide reductase)
Source identifiers: KEGG R07607
MetaNetX MNXR150009
